BIOGF1K, a compound K-rich fraction of ginseng, plays an antiinflammatory role by targeting an activator protein-1 signaling pathway in RAW264.7 macrophage-like cells.
BIOGF1K, a compound K-rich fraction of ginseng, plays an antiinflammatory role by targeting an activator protein-1 signaling pathway in RAW264.7 macrophage-like cells. Eunji Kim, et al. J Ginseng Res. 2018 Apr;42(2):233-237. PMC5926502, Fig. 4

AP-1, activator protein-1; ATF2, activating transcription factor 2; COX-2, cyclooxygenase-2; ERK, extracellular signal-regulated kinase; FRA1, fos-related antigen 1; iNOS, inducible nitric oxide synthase; LPS, lipopolysaccharide; MEK1/2, mitogen-activated protein kinase (MAPK)/ERK kinase 1/2; MKK3, MAPK kinase 3; NO, nitric oxide; PGE2, prostaglandin E2; TAK1, tumor growth factor-β-activated kinase 1; TLR, toll-like receptors; CD14, cluster of differentiation 14; TRIF, Toll/interleukin-1 receptor domain-containing adaptor protein inducing interferon beta.

Candidate Homo sapiens genes, from OCR of the figure and alias matching: TLR4, CD14, MYD88, ATF2, TK1, AK1
